Pathway figure: Ras-Raf-MEK-ERK pathway
Paper: Navigating the complexity of BRAF mutations in non-small cell lung cancer: current insights and future prospects. Sufyan Ibrahim, et al. Multidiscip Respir Med. 2024;19(1). PMC11614001, F2
Automatic matches of the figure's words to Homo sapiens gene names (unchecked): EPHB2, MAPK1, MAPK3, ANGPT1, ANGPT2, ANGPT4, AREG, BDNF, CSF1, EFNA1, EFNA2, EFNA3, EFNA4, EFNA5, EGF, EREG, FGF1, FGF10, FGF16, FGF17, FGF18, FGF19, FGF2, FGF20, FGF21, FGF22, FGF23, FGF3, FGF4, FGF5, FGF6, FGF7, FGF8, FGF9, FLT3LG, HGF, IGF1, IGF2, INS, KITLG, NGF, NTF3, NTF4, PDGFA, PDGFB, PDGFC, PDGFD, PGF, TGFA, VEGFA, VEGFB, VEGFC, VEGFD, MAP2K7, MAP2K1, MAP2K2, BRAF, KRAS, HRAS, NRAS, MTG1, GRB2, XYLT2, SOS1, SOS2

Caption: Ras-Raf-MEK-ERK pathway.Schematic representation of the RAS-RAF-MEK-ERK signaling pathway. Ligand binding, typically by growth factors, activates receptor tyrosine kinases (RTKs) leading to the phosphorylation and dimerization of the receptors. This event initiates a cascade of intracellular signaling, involving RAS activation, recruitment of RAF to the plasma membrane, and phosphorylation of MEK (Mitogen-Activated Protein Kinase/ERK Kinase). Subsequently, ERK (Extracellular Signal-Regulated Kinase) is activated and translocates to the nucleus, where it regulates gene expression associated with crucial cellular processes like proliferation, differentiation, and survival. The pathway is tightly regulated, and dysregulation can contribute to various diseases, particularly cancer
